CLASRP (CLK4-associating serine/arginine rich protein)
Signalling relations curated in SPIKE. Organism: Homo sapiens.

- Interacts with: RHOXF2 (Y2H) [PMID 16189514]; EPS8 (IP) [PMID 16713569]; ATXN1 (IP) [PMID 16713569]